trpm7 (ZFIN:ZDB-GENE-021115-2)
GO-CAM causal activity model. Organism: Danio rerio.

Annotated activities:
- trpm7 acts causally upstream of or within exocrine pancreas development [PMID 21183474]
- trpm7 acts causally upstream of or within magnesium ion homeostasis [PMID 27628598]
- trpm7 acts causally upstream of or within regulation of heart rate [PMID 23878236]
- trpm7 acts causally upstream of or within skeletal system development [PMID 15823540]
- trpm7 acts causally upstream of or within melanin metabolic process [PMID 17290233]
- trpm7 acts causally upstream of or within ossification [PMID 15823540]
- trpm7 acts causally upstream of or within regulation of neurotransmitter secretion [PMID 21832193]
- trpm7 acts causally upstream of or within regulation of mitotic cell cycle [PMID 21183474]
- trpm7 acts causally upstream of or within regulation of epithelial cell proliferation [PMID 21183474]
- trpm7 acts causally upstream of or within melanocyte differentiation [PMID 15823540]
- trpm7 acts causally upstream of or within developmental pigmentation [PMID 9007256]
- trpm7 acts causally upstream of or within monoatomic cation homeostasis [PMID 20881241]
- trpm7 acts causally upstream of or within metal ion transport [PMID 27628598]
- trpm7 acts causally upstream of or within renal system process [PMID 20881241]
Other statements:
- trpm7 (located in plasma membrane) [PMID 27628598]